MNXR200324: reaction in the MetaNetX namespace

Reaction: NADH + N-(1-deoxy-D-fructos-1-yl)-L-glutamine + H(+) = mannopine + NAD(+)
Mass and charge balanced.
Compounds:
- NADH (MNXM10; chebi:57945), C21H27N7O14P2, charge -2, SMILES NC(=O)C1=CN([C@@H]2O[C@H](COP(=O)([O-])OP(=O)([O-])OC[C@H]3O[C@@H](N4C=NC5=C4N=CN=C5N)[C@H](O)[C@@H]3O)[C@@H](O)[C@H]2O)C=CC1
- N-(1-deoxy-D-fructos-1-yl)-L-glutamine (MNXM1559592; metacycM:CPD-25248), C11H20N2O8, charge 0, SMILES NC(=O)CC[C@H]([NH2+]CC(=O)[C@@H](O)[C@H](O)[C@H](O)CO)C(=O)[O-]
- H(+) (MNXM1; mnx:PROTON), H, charge 1, SMILES [H+]
- mannopine (MNXM61121; chebi:80662), C11H22N2O8, charge 0, SMILES NC(=O)CC[C@H](NC[C@@H](O)[C@@H](O)[C@H](O)[C@H](O)CO)C(=O)O
- NAD(+) (MNXM8; chebi:57540), C21H26N7O14P2, charge -1, SMILES NC(=O)C1=CC=C[N+]([C@@H]2O[C@H](COP(=O)([O-])OP(=O)([O-])OC[C@H]3O[C@@H](N4C=NC5=C4N=CN=C5N)[C@H](O)[C@@H]3O)[C@@H](O)[C@H]2O)=C1

The same reaction in each source database:
- MetaCyc RXN-23843: mannopine + NAD+ <= N-(1-deoxy-D-fructos-1-yl)-L-glutamine + NADH + H+
